Pathway figure: Enhancer of polycomb coordinates multiple signaling pathways to promote both cyst and germline stem cell differentiation in the Drosophila adult testis
Paper: Enhancer of polycomb coordinates multiple signaling pathways to promote both cyst and germline stem cell differentiation in the Drosophila adult testis. Lijuan Feng, et al. PLoS Genet. 2017 Feb;13(2):e1006571. PMC5308785, F8
Possible Drosophila melanogaster genes, matched automatically to the figure's text: E(Pc), Gsc, cyst, On

Caption: (A) In cyst cells of wild-type testes, E(Pc) represses CySC-enriched factors (for example Zfh-1, Yan) and JAK-STAT signaling pathway to promote cyst cell differentiation cell-autonomously. E(Pc) also acts in synergy with the EGF signaling pathway. Under this condition, both cyst cell and germ cell differentiate properly. (B) When E(Pc) is knocked down in cyst cells, ectopic expression of Zfh-1 and Yan, as well as hyperactivation of the JAK-STAT signaling but compromised EGF signaling activity lead to germ cell tumors including both GSC- or GB-like tumor and spermatogonial tumor. In addition, the excess germ cells turn on early-stage cyst cell markers.
